MNXR111031: cholest-5-ene-3beta,26-diol,[NADPH---hemoprotein reductase]:oxygen oxidoreductase (7alpha-hydroxylating)

Reaction: (25R)-cholest-5-en-3beta,7alpha,26-triol + [Oxidized NADPH---hemoprotein reductase] + H2O = 26-hydroxycholesterol + [Reduced NADPH---hemoprotein reductase] + O2
Not balanced or not checked.
EC numbers: 1.14.14.23 (cholesterol 7alpha-monooxygenase); 1.14.14.29 (25/26-hydroxycholesterol 7alpha-hydroxylase)

The same reaction in each source database:
- KEGG R07372 (cholest-5-ene-3beta,26-diol,[NADPH---hemoprotein reductase]:oxygen oxidoreductase (7alpha-hydroxylating)): Cholest-5-ene-3beta,26-diol + [Reduced NADPH---hemoprotein reductase] + Oxygen <=> 7alpha,27-Dihydroxycholesterol + [Oxidized NADPH---hemoprotein reductase] + H2O
